Ligand: PTPRB
Organism: Homo sapiens
Protein name: Receptor-type tyrosine-protein phosphatase beta

Receptors in cell-cell communication lists:
1. ITGA5+ITGB1: listed by OmniPath ligrecextra; inhibition